Reactions and enzymes of one metabolic pathway
- propanediol dehydratase (EC 4.2.1.28); glycerol dehydratase (EC 4.2.1.30): glycerol = 3-hydroxypropanal + H2O
   note: natural substrates
   ids: KEGG R01047; MetaCyc GLYCEROL-DEHYDRATASE-RXN; BRENDA BR3393
- 1,3-propanediol dehydrogenase (EC 1.1.1.202); glycerol dehydrogenase (EC 1.1.1.6) [Escherichia coli K-12 gldA]: propane-1,3-diol + NAD+ = 3-hydroxypropanal + NADH + H+
   note: natural substrates
   ids: KEGG R03119; MetaCyc 13-PROPANEDIOL-DEHYDROGENASE-RXN; SABIO-RK 2955; BRENDA BR36709
Gene names in square brackets are Swiss-Prot proteins with that EC number.

Pathway: glycerol degradation III (MetaCyc pathway; reactions matched in BKMS-react)